# cyckopenase
KEGG ortholog K26348
Symbol: ASQI
EC: 4.1.99.27

## Functional classification
* KEGG Orthology (KO) > Not Included in Pathway or Brite > Unclassified: metabolism > Enzymes with EC numbers
* Enzymes > 4. Lyases > 4.1  Carbon-carbon lyases > 4.1.99  Other carbon-carbon lyases > 4.1.99.27  cyclopenase

## References
* Kishimoto S et al. Enzymatic one-step ring contraction for quinolone biosynthesis. Nat Commun 9:2826 (2018) PMID:30026518
